Pathway: tetrahydrofolate interconversion
Organism: Bifidobacterium adolescentis (strain ATCC 15703 / DSM 20083 / NCTC 11814 / E194a)

Class: One-carbon metabolism

Member: Bifunctional protein FolD, gene folD (BAD_0673), UniProt A1A171, EC 1.5.1.5, 3.5.4.9
  (6R)-5,10-methylene-5,6,7,8-tetrahydrofolate + NADP(+) = (6R)-5,10-methenyltetrahydrofolate + NADPH [RHEA:22812]
  (6R)-5,10-methenyltetrahydrofolate + H2O = (6R)-10-formyltetrahydrofolate + H(+) [RHEA:23700]
  Function: Catalyzes the oxidation of 5,10-methylenetetrahydrofolate to 5,10-methenyltetrahydrofolate and then the hydrolysis of 5,10-methenyltetrahydrofolate to 10-formyltetrahydrofolate.
  Evidence for the pathway: by sequence model
Member: Serine hydroxymethyltransferase, gene glyA (BAD_0902), UniProt A1A1V0, EC 2.1.2.1
  (6R)-5,10-methylene-5,6,7,8-tetrahydrofolate + glycine + H2O = (6S)-5,6,7,8-tetrahydrofolate + L-serine [RHEA:15481]
  Cofactors: pyridoxal 5'-phosphate
  Location: Cytoplasm
  Function: Catalyzes the reversible interconversion of serine and glycine with tetrahydrofolate (THF) serving as the one-carbon carrier. This reaction serves as the major source of one-carbon groups required for the biosynthesis of purines, thymidylate, methionine, and other important biomolecules. Also exhibits THF-independent aldolase activity toward beta-hydroxyamino acids, producing glycine and aldehydes, via a retro-aldol mechanism.
  Evidence for the pathway: by sequence model
